Ubiquinone biosynthesis protein COQ7 homolog (gene COQ7, UniProt Q2TBW2, BMDBP01936)

Organism: Bos taurus
Type: enzyme
EC: 1.14.13.253
General function: Coenzyme transport and metabolism
Specific function: Catalyzes the hydroxylation of 2-polyprenyl-3-methyl-6-methoxy-1,4-benzoquinol (DMQH2) during ubiquinone biosynthesis. Has also a structural role in the COQ enzyme complex, stabilizing other COQ polypeptides. Involved in lifespan determination in a ubiquinone-independent manner.

Pathways:
Cofactor biosynthesis; Ubiquinone Biosynthesis (SMP0087215)

Associated metabolites:
Iron